Induction and clearance strategies
Prospects for Treatment of Latent HIV. KM Barton, et al. Clin Pharmacol Ther. ;93(1):46-56. PMC3942883, Figure 1

Induction and clearance strategies. (a) Induction. Several small molecules have been identified that are able to induce transcription of quiescent HIV proviruses. Prostratin, tumor necrosis factor-α, and bryostatin have been demonstrated to act on the protein kinase C/nuclear factor κB (PKC/NF-κB) pathway. Activated PKC phosphorylates IκBα, causing release of NF-κB. NF-κB then translocates to the nucleus, where it binds to the promoter of HIV and promotes transcription. Histone deacetylase (HDAC) inhibitors directly inhibit deacetylation of histones at the HIV long terminal repeat (LTR), which is associated with induction of transcription. Similarly, histone methyltransferase inhibitors (HMTi) inhibit the methylation of histone tails, which are associated with transcription from the HIV promoter in some model systems. Hexamethylene bisacetamide (HMBA) causes activation of the Akt pathway, which may result in phosphorylation of HMBA inducible 1 (HEXIM). This may result in the release of positive transcription elongation factor b (p-TEFb) from the inhibitory HEXIM complex, allowing p-TEFb access to the HIV LTR, where it phosphorylates RNA pol II and primes the LTR for transcription. Disulfiram has been shown to act upstream of HMBA, perhaps by causing degradation of phosphatase and tensin homolog, an inhibitor of AKT. Activated AKT then phosphorylates HEXIM, and LTR induction ensues. Vaccination may activate some T cells, inducing transcription from quiescent HIV LTRs. (b) Clearance. Once viral transcription has been induced, cells containing HIV must be cleared. There are several mechanisms that may contribute to clearance. If HIV transcription is sufficient to produce HIV protein, HIV antigens may be displayed on the cell surface, which may allow the immune system to target and destroy the infected cells. Alternatively, the cell may undergo apoptosis in response to HIV production. Antiretroviral therapy (ART) will be used to prevent de novo infection.

Text mining of the figure suggests these Homo sapiens genes: PTEN, MB, TEF
